methylphosphonate hydroxylase
KEGG ortholog K23996
Symbol: phnY
EC: 1.14.11.71

[Reactions catalysed]
- Methylphosphonate + 2-Oxoglutarate + Oxygen <=> Hydroxymethylphosphonate + Succinate + CO2 (R12452)

[Pathways]
- Phosphonate and phosphinate metabolism (map00440)
